EC 2.7.11.17: Ca2+/calmodulin-dependent protein kinase (BRENDA) (part 1 of 17)

Protein:
- Rattus norvegicus, Bos taurus, Xenopus sp., eukaryota, Mammalia, Gallus gallus, Homo sapiens, Mus musculus, Electrophorus electricus, Drosophila melanogaster, Xenopus laevis, Oryctolagus cuniculus, Cavia porcellus, Mus musculus C57BL/6, Brassica napus [Schulman 1985, Schanen 1992, Baudier 1987, Boulton 1991, Hoshi 1989, Sturgill 1988, Ishiguro 1992, Hunter 1995, Kemp 1994, Johnson 1996, Scott-Woo 1988, Ngai 1984, Ngai 1985, Ikebe 1990, Krymsky 1999, Pan 2005, Song 2004, Takemoto-Kimura 2003, Schuh 2003, Oh 2004, Anderson 2004, Chow 2005, Valverde 2005, Tsui 2005, Mehren 2004]
- further papers [Li 2005, Zhen 2004, Perry 2007, Robison 2007, Li 2006, Takeda 2007, Maier 2007, Mattiazzi 2007, Witczak 2007, Tsui 2006, Wagner 2006, Calderilla-Barbosa 2006, Uboha 2007, Ishiguro 2007, Takemoto-Kimura 2007, Kamata 2007a, Said 2008, Yousif 2008, Shimizu 2008, Taschner 2008, Wang 2008b, Perez-Garcia 2008, Suzuki 2008, Wang 2008c, Mizutani 2008]
- further papers [Houston 2008, Backs 2008, Sanchez-Blazquez 2008, Vibert 2008, Skibinska-Kijek 2008, Jiang 2008, Deguchi 2008, Aiba 2010, Monteiro 2008, Luo 2008, Chen 2009, Perrino 2011, Salzano 2012, Coultrap 2010, Ashpole 2012, Sierra 2013, Pandey 2011, Naz 2016b, Nafzger 2016, Fischer 2013, Magupalli 2013, Bele 2016, Rong 2019, Yavuz 2020, Wang 2018]
- C57B1/6J male mouse; Mus musculus [Matsumoto 2008b]
- C57BL/6 mice, four isoforms alpha, beta2, gamma, and delta, of CaMKI; Mus musculus [Kamata 2007b]
- CaM-KII is encoded by four different genes encoding isozymes alpha-delta, alternative splicing results in 24 different enzyme variants; Homo sapiens, Mus musculus, Rattus norvegicus [Rodriguez-Mora 2005b]
- CaMKII isozymes alpha, beta, gamma, and delta, each with a number of splicing variants; Rattus norvegicus [BRENDA reference 666122]
- Sprague-Dawley rats; Rattus norvegicus [Schmitt 2005, Xu 2004, House 2007]
- Wistar rats, four isoforms alpha, beta2, gamma, and delta, of CaMKI; Rattus norvegicus [Kamata 2007b]
- a moss; Funaria hygrometrica [D'Souza 2003]
- enzyme forms alpha, beta, gamma, delta; eukaryota [Kemp 1991]
- female LOng-Evans rats, isozymes CaMKIIalpha and beta; Rattus norvegicus [Toscano 2005]
- four CaMKII isozymes alpha, beta, gamma, delta; Drosophila melanogaster, Rattus norvegicus [Yamauchi 2005]
- isozyme CPK-1; Arabidopsis thaliana [Christodoulou 2004]
- isozyme CaM kinase IIalpha; Homo sapiens, Rattus norvegicus [Yamamoto 2005]
- isozyme CaMKIIalpha; Mus musculus, Rattus norvegicus [Robison 2005, Hudmon 2005, von Hertzen 2005]
- isozyme CaMKIIbeta; Xenopus laevis [Robison 2005]
- isozyme CaMKIIdelta exists in two splicing variants deltaB and deltaC in the heart; Homo sapiens, Mus musculus, Oryctolagus cuniculus, Rattus norvegicus, Sus scrofa [Zhang 2004]
- isozyme CaMKIIgammaB; Sus scrofa [Robison 2005]
- isozymes CaMKII alpha, beta, gamma, and delta; Mus musculus, Rattus norvegicus [Slonimsky 2006]
- isozymes CaMKIIgamma and CaMKIIdelta; Homo sapiens [Ishiguro 2006]
- male C57BL/6 mice; Mus musculus [Schmitt 2005]
- male Wistar rats; Rattus norvegicus [Yamagata 2004]
- male sprague-dawley rats; Rattus norvegicus [Fang 2005]
- marine mollusk; Aplysia californica [Schulman 1985]
- strain ATCC 3153, multifunctional enzyme; Candida albicans [Dhillon 2003]
- A0A1J1E1N8; Coprinopsis cinerea, Coprinopsis cinerea 326 [Yamashita 2018]
- A0A2I6SFM6; Nilaparvata lugens [Wang 2019]
- A0A6B9XVP9; Laodelphax striatellus [Wang 2019]
- A0A6B9XYK8; Sogatella furcifera [Wang 2019]
- camk-2 (Q7RVS8), camk-3 (Q7SBJ3), camk-4 (V5IPS5), camk-1 (V5IQT6); Neurospora crassa, Neurospora crassa ATCC 24698 [Kumar 2014]
- CAMK1 (Q14012); Homo sapiens [Haribabu 1995, Rodriguez-Mora 2005a]
- CAMK1 (Q14012), CAMK4 (Q16566); Homo sapiens [Ishida 2008]
- Camk1 (Q63450); Rattus norvegicus [Cho 1994, Goldberg 1996, Picciotto 1993, Saneyoshi 2008, Fujiwara 2016]
- CAMK1D (Q8IU85) (isozyme CaM-K1delta); Homo sapiens [Ishikawa 2003]
- camk1d.L (Q8AYR3) (camk1d.L (Q8AYR3): CaM-KI; two isozymes CaM-KI or CaM-KI LiKbeta, and CaM-KIalpha; camk1d.L (Q8AYR3): CaM-KIalpha; two isozymes CaM-KI or CaM-KI LiKbeta, and CaM-KIalpha); Xenopus laevis [Saneyoshi 2003]
- Camk1g (Q7TNJ7) (isozyme CaMKIgamma; two alternative splicing isoforms of CaMKIgamma); Rattus norvegicus [Nishimura 2003]
- Camk1g (Q91VB2) (CaMKIgamma); Mus musculus [Takemoto-Kimura 2003]
- CAMK1G (Q96NX5) (CaMKIgamma; isozyme CaMKIgamma or CLICK-III); Homo sapiens [Takemoto-Kimura 2003]
- Camk2a (P11275); Rattus norvegicus [Hanley 1987, Lin 1987, Sunyer 1990, Thiel 1988, Wang 2008a, Grant 2008]
- Camk2a (P11275) (isozyme CaMKIIa); Rattus norvegicus [Chen 2008]
- Camk2a (P11798); Mus musculus [Bayer 1996, Hanley 1989, Lo Iacono 2008, Hoffman 2011]
- Camk2a (P11798) (strain senescence-accelerated mouse prone/8); Mus musculus [Zhang 2008]
- Camk2b (P08413); Rattus norvegicus [Bennett 1987, Coultrap 2014]
- Camk2b (P08413), Camk2a (P11275); Rattus norvegicus [Hoffman 2013]
- Camk2b (P28652); Mus musculus, Mus musculus C57BL/6 [Karls 1992, Kool 2016]

References:
[Schulman 1985] Schulman, H.; Kuret, J.; Bennett Jefferson, A.; Nose, P.S.; Spitzer, K.H. Ca2+/calmodulin-dependent microtubule-associated protein 2 kinase: broad substrate specificity and multifunctional potential in diverse tissues (1985), Biochemistry, 24, 5320-5327.
[Schanen 1992] Schanen, N.C.; Landreth, G. Isolation and characterization of microtubule-associated protein 2 (MAP2) kinase from rat brain (1992), Mol. Brain Res., 14, 43-50.
[Baudier 1987] Baudier, J.; Cole, R.D. Phosphorylation of tau proteins to a state like that in Alzheimers brain is catalyzed by a calcium/calmodulin-dependent kinase and modulated by phospholipids (1987), J. Biol. Chem., 262, 17577-17583.
[Boulton 1991] Boulton, T.G.; Gregory, J.S.; Cobb, M.H. Purification and properties of extracellular signal-regulated kinase 1, an insulin-stimulated microtubule-associated protein 2 kinase (1991), Biochemistry, 30, 278-286.
[Hoshi 1989] Hoshi, M.; Nishida, E.; Sakai, H. Characterization of a mitogen-activated, Ca2+-sensitive microtubule-associated protein-2 kinase (1989), Eur. J. Biochem., 184, 477-486.
[Sturgill 1988] Sturgill, T.W.; Ray, L.B.; Erikson, E.; Maller, J.L. Insulin-stimulated MAP-2 kinase phosphorylates and activates ribosomal protein S6 kinase II (1988), Nature, 334, 715-718.
[Ishiguro 1992] Ishiguro, K.; Takamatsu, M.; Tomizawa, K.; Omori, A.; Takahashi, M.; Arioka, M.; Uchida, T.; Imahori, K. Tau protein kinase I converts normal tau protein into A68-like component of paired helical filaments (1992), J. Biol. Chem., 267, 10897-10901.
[Hunter 1995] Hunter, T. Protein kinases and phosphatases: the yin and yang of protein phosphorylation and signaling (1995), Cell, 80, 225-236.
[Kemp 1994] Kemp, B.E.; Parker, M.W.; Hu, S.; Tiganis, T.; House, C. Substrate and pseudosubstrate interactions with protein kinases: determinants of specificity (1994), Trends Biochem. Sci., 19, 440-444.
[Johnson 1996] Johnson, L.N.; Noble, M.E.M.; Owen, D.J. Active and inactive protein kinases: structural basis for regulation (1996), Cell, 85, 149-158.
[Kemp 1991] Kemp, B.E.; Pearson, R.B.; House, M. Pseudosubstrate-based peptide inhibitors (1991), Methods Enzymol., 201, 287-304.
[Bennett 1987] Bennett, M.K.; Kennedy, M.B. Deduced primary structure of the beta subunit of brain type II Ca2+/calmodulin-dependent protein kinase determined by molecular cloning (1987), Proc. Natl. Acad. Sci. USA, 84, 1794-1798.
[Hanley 1987] Hanley, R.M.; Means, A.R.; Ono, T.; Kemp, B.E.; Burgin, K.E.; Waxham, N.; Kelly, P.T. Functional analysis of a complementary DNA for the 50-kilodalton subunit of calmodulin kinase II (1987), Science, 237, 293-297.
[Lin 1987] Lin, C.R.; Kapiloff, M.S.; Durgerian, S.; Tatemoto, K.; Russo, A.F.; Hanson, P.; Schulman, H.; Rosenfeld, M.G. Molecular cloning of a brain-specific calcium/calmodulin-dependent protein kinase (1987), Proc. Natl. Acad. Sci. USA, 84, 5962-5966.
[Sunyer 1990] Sunyer, T.; Sahyoun, N. Sequence analysis and DNA-protein interactions within the 5' flanking region of the Ca2+/calmodulin-dependent protein kinase II alpha-subunit gene (1990), Proc. Natl. Acad. Sci. USA, 87, 278-282.
[Thiel 1988] Thiel, G.; Czernik, A.J.; Gorelick, F.; Nairn, A.C.; Greengard, P. Ca2+/calmodulin-dependent protein kinase II: identification of threonine-286 as the autophosphorylation site in the alpha subunit associated with the generation of Ca2+-independent activity (1988), Proc. Natl. Acad. Sci. USA, 85, 6337-6341.
[Bayer 1996] Bayer, K.U.; Lohler, J.; Harbers, K. An alternative, nonkinase product of the brain-specifically expressed Ca2+/calmodulin-dependent kinase II alpha isoform gene in skeletal muscle (1996), Mol. Cell. Biol., 16, 29-36.
[Hanley 1989] Hanley, R.M.; Payne, M.E.; Cruzalegui, F.; Christenson, M.A.; Means, A.R. Sequence of the cDNA for the alpha subunit of calmodulin kinase II from mouse brain (1989), Nucleic Acids Res., 17, 3992.
[Karls 1992] Karls, U.; Muller, U.; Gilbert, D.J.; Copeland, N.G.; Jenkins, N.A.; Harbers, K. Structure, expression, and chromosome location of the gene for the beta subunit of brain-specific Ca2+/calmodulin-dependent protein kinase II identified by transgene integration in an embryonic lethal mouse mutant (1992), Mol. Cell. Biol., 12, 3644-3652.
[Haribabu 1995] Haribabu, B.; Hook, S.S.; Selbert, M.A.; Goldstein, E.G.; Tomhave, E.D.; Edelman, A.M.; Snyderman, R.; Means, A.R. Human calcium-calmodulin dependent protein kinase I: cDNA cloning, domain structure and activation by phosphorylation at threonine-177 by calcium-calmodulin dependent protein kinase I kinase (1995), EMBO J., 14, 3679-3686.
[Cho 1994] Cho, F.S.; Phillips, K.S.; Bogucki, B.; Weaver, T.E. Characterization of a rat cDNA clone encoding calcium/calmodulin-dependent protein kinase I (1994), Biochim. Biophys. Acta, 1224, 156-160.
[Goldberg 1996] Goldberg, J.; Nairn, A.C.; Kuriyan, J. Structural basis for the autoinhibition of calcium/calmodulin-dependent protein kinase I (1996), Cell, 84, 875-887.
[Picciotto 1993] Picciotto, M.R.; Czernik, A.J.; Nairn, A.C. Calcium/calmodulin-dependent protein kinase I. cDNA cloning and identification of autophosphorylation site (1993), J. Biol. Chem., 268, 26512-26521.
[Scott-Woo 1988] Scott-Woo, G.C.; Walsh, M.P. Autophosphorylation of smooth-muscle caldesmon (1988), Biochem. J., 252, 463-472.
[Ngai 1984] Ngai, P.K.; Walsh, M.P. Inhibition of smooth muscle actin-activated myosin Mg2+-ATPase activity by caldesmon (1984), J. Biol. Chem., 259, 13656-13659.
[Ngai 1985] Ngai, P.K.; Walsh, M.P. Properties of caldesmon isolated from chicken gizzard (1985), Biochem. J., 230, 695-707.
[Ikebe 1990] Ikebe, M.; Reardon, S.; Scott-Woo, G.C.; Zhou, Z.; Koda, Y. Purification and characterization of calmodulin-dependent multifunctional protein kinase from smooth muscle: isolation of caldesmon kinase (1990), Biochemistry, 29, 11242-11248.
[Krymsky 1999] Krymsky, M.A.; Chibalina, M.V.; Shirinsky, V.P.; Marston, S.B.; Vorotnikov, A.V. Evidence against the regulation of caldesmon inhibitory activity by p42/p44erk mitogen-activated protein kinase in vitro and demonstration of another caldesmon kinase in intact gizzard smooth muscle (1999), FEBS Lett., 452, 254-258.
[Yamauchi 2005] Yamauchi, T. Neuronal Ca2+/calmodulin-dependent protein kinase II - discovery, progress in a quarter of a century, and perspective: implication for learning and memory (2005), Biol. Pharm. Bull., 28, 1342-1354.
[Toscano 2005] Toscano, C.D.; O'Callaghan, J.P.; Guilarte, T.R. Calcium/calmodulin-dependent protein kinase II activity and expression are altered in the hippocampus of Pb2+-exposed rats (2005), Brain Res., 1044, 51-58.
[Rodriguez-Mora 2005a] Rodriguez-Mora, O.G.; LaHair, M.M.; McCubrey, J.A.; Franklin, R.A. Calcium/calmodulin-dependent kinase I and calcium/calmodulin-dependent kinase kinase participate in the control of cell cycle progression in MCF-7 human breast cancer cells (2005), Cancer Res., 65, 5408-5416.
[Zhang 2004] Zhang, T.; Brown, J.H. Role of Ca2+/calmodulin-dependent protein kinase II in cardiac hypertrophy and heart failure (2004), Cardiovasc. Res., 63, 476-486.
[Saneyoshi 2003] Saneyoshi, T.; Kume, S.; Mikoshiba, K. Calcium/calmodulin-dependent protein kinase I in Xenopus laevis (2003), Comp. Biochem. Physiol. B, 134B, 499-507.
[Pan 2005] Pan, F.; Means, A.R.; Liu, J.O. Calmodulin-dependent protein kinase IV regulates nuclear export of Cabin1 during T-cell activation (2005), EMBO J., 24, 2104-2113.
[Rodriguez-Mora 2005b] Rodriguez-Mora, O.; LaHair, M.M.; Howe, C.J.; McCubrey, J.A.; Franklin, R.A. Calcium/calmodulin-dependent protein kinases as potential targets in cancer therapy (2005), Expert Opin. Ther. Targets, 9, 791-808.
[Ishikawa 2003] Ishikawa, Y.; Tokumitsu, H.; Inuzuka, H.; Murata-Hori, M.; Hosoya, H.; Kobayashi, R. Identification and characterization of novel components of a Ca2+/calmodulin-dependent protein kinase cascade in HeLa cells (2003), FEBS Lett., 550, 57-63.
[Song 2004] Song, T.; Hatano, N.; Horii, M.; Tokumitsu, H.; Yamaguchi, F.; Tokuda, M.; Watanabe, Y. Calcium/calmodulin-dependent protein kinase I inhibits neuronal nitric-oxide synthase activity through serine 741 phosphorylation (2004), FEBS Lett., 570, 133-137.
[Takemoto-Kimura 2003] Takemoto-Kimura, S.; Terai, H.; Takamoto, M.; Ohmae, S.; Kikumura, S.; Segi, E.; Arakawa, Y.; Furuyashiki, T.; Narumiya, S.; Bito, H. Molecular cloning and characterization of CLICK-III/CaMKIg, a novel membrane-anchored neuronal Ca2+/calmodulin-dependent protein kinase (CaMK) (2003), J. Biol. Chem., 278, 18597-18605.
[Schuh 2003] Schuh, K.; Uldrijan, S.; Gambaryan, S.; Roethlein, N.; Neyses, L. Interaction of the plasma membrane Ca2+ pump 4b/CI with the Ca2+/calmodulin-dependent membrane-associated kinase CASK (2003), J. Biol. Chem., 278, 9778-9783.
[Oh 2004] Oh, J.S.; Manzerra, P.; Kennedy, M.B. Regulation of the neuron-specific Ras GTPase-activating protein, synGAP, by Ca2+/calmodulin-dependent protein kinase II (2004), J. Biol. Chem., 279, 17980-17988.
[Christodoulou 2004] Christodoulou, J.; Malmendal, A.; Harper, J.F.; Chazin, W.J. Evidence for differing roles for each lobe of the calmodulin-like domain in a calcium-dependent protein kinase (2004), J. Biol. Chem., 279, 29092-29100.
[Anderson 2004] Anderson, K.A.; Noeldner, P.K.; Reece, K.; Wadzinski, B.E.; Means, A.R. Regulation and function of the calcium/calmodulin-dependent protein kinase IV/protein serine/threonine phosphatase 2A signaling complex (2004), J. Biol. Chem., 279, 31708-31716.
[Chow 2005] Chow, F.A.; Anderson, K.A.; Noeldner, P.K.; Means, A.R. The autonomous activity of calcium/calmodulin-dependent protein kinase IV is required for its role in transcription (2005), J. Biol. Chem., 280, 20530-20538.
[Valverde 2005] Valverde, R.H.; Tortelote, G.G.; Lemos, T.; Mintz, E.; Vieyra, A. Ca2+/calmodulin-dependent protein kinase II is an essential mediator in the coordinated regulation of electrocyte Ca2+-ATPase by calmodulin and protein kinase A (2005), J. Biol. Chem., 280, 30611-30618.
[Robison 2005] Robison, A.J.; Bass, M.A.; Jiao, Y.; MacMillan, L.B.; Carmody, L.C.; Bartlett, R.K.; Colbran, R.J. Multivalent interactions of calcium/calmodulin-dependent protein kinase II with the postsynaptic density proteins NR2B, densin-180, and alpha-actinin-2 (2005), J. Biol. Chem., 280, 35329-35336.
[Tsui 2005] Tsui, J.; Inagaki, M.; Schulman, H. Calcium/calmodulin-dependent protein kinase II (CaMKII) localization acts in concert with substrate targeting to create spatial restriction for phosphorylation (2005), J. Biol. Chem., 280, 9210-9216.
[D'Souza 2003] D'Souza, J.S.; Johri, M.M. Purification and characterization of a Ca2+-dependent/calmodulin-stimulated protein kinase from moss chloronema cells (2003), J. Biosci., 28, 223-233.
[Nishimura 2003] Nishimura, H.; Sakagami, H.; Uezu, A.; Fukunaga, K.; Watanabe, M.; Kondo, H. Cloning, characterization and expression of two alternatively splicing isoforms of Ca2+/calmodulin-dependent protein kinase Ig in the rat brain (2003), J. Neurochem., 85, 1216-1227.
[Yamagata 2004] Yamagata, Y.; Obata, K. Ca2+/calmodulin-dependent protein kinase II is reversibly autophosphorylated, inactivated and made sedimentable by acute neuronal excitation in rats in vivo (2004), J. Neurochem., 91, 745-754.
[Yamamoto 2005] Yamamoto, H.; Hiragami, Y.; Murayama, M.; Ishizuka, K.; Kawahara, M.; Takashima, A. Phosphorylation of tau at serine 416 by Ca2+/calmodulin-dependent protein kinase II in neuronal soma in brain (2005), J. Neurochem., 94, 1438-1447.
[BRENDA reference 666122] BRENDA reference 666122 
[Mehren 2004] Mehren, J.E.; Griffith, L.C. Calcium-independent calcium/calmodulin-dependent protein kinase II in the adult Drosophila CNS enhances the training of pheromonal cues (2004), J. Neurosci., 24, 10584-10593.
[Schmitt 2005] Schmitt, J.M.; Guire, E.S.; Saneyoshi, T.; Soderling, T.R. Calmodulin-dependent kinase kinase/calmodulin kinase I activity gates extracellular-regulated kinase-dependent long-term potentiation (2005), J. Neurosci., 25, 1281-1290.
[Hudmon 2005] Hudmon, A.; Lebel, E.; Roy, H.; Sik, A.; Schulman, H.; Waxham, M.N.; De Koninck, P. A mechanism for Ca2+/calmodulin-dependent protein kinase II clustering at synaptic and nonsynaptic sites based on self-association (2005), J. Neurosci., 25, 6971-6983.
[Li 2005] Li, H.; Aluko, R.E. Kinetics of the inhibition of calcium/calmodulin-dependent protein kinase II by pea protein-derived peptides (2005), J. Nutr. Biochem., 16, 656-662.
[Dhillon 2003] Dhillon, N.K.; Sharma, S.; Khuller, G.K. Biochemical characterization of Ca2+/calmodulin dependent protein kinase from Candida albicans (2003), Mol. Cell. Biochem., 252, 183-191.
[Zhen 2004] Zhen, X.; Goswami, S.; Abdali, S.A.; Gil, M.; Bakshi, K.; Friedman, E. Regulation of cyclin-dependent kinase 5 and calcium/calmodulin-dependent protein kinase II by phosphatidylinositol-linked dopamine receptor in rat brain (2004), Mol. Pharmacol., 66, 1500-1507.
[von Hertzen 2005] von Hertzen, L.S.; Giese, K.P. alpha-Isoform of Ca2+/calmodulin-dependent kinase II autophosphorylation is required for memory consolidation-specific transcription (2005), NeuroReport, 16, 1411-1414.
[Fang 2005] Fang, L.; Wu, J.; Zhang, X.; Lin, Q.; Willis, W.D. Calcium/calmodulin dependent protein kinase II regulates the phosphorylation of cyclic AMP-responsive element-binding protein of spinal cord in rats following noxious stimulation (2005), Neurosci. Lett., 374, 1-4.
[Xu 2004] Xu, G.Y.; Huang, L.Y. Ca2+/calmodulin-dependent protein kinase II potentiates ATP responses by promoting trafficking of P2X receptors (2004), Proc. Natl. Acad. Sci. USA, 101, 11868-11873.
[House 2007] House, S.J.; Ginnan, R.G.; Armstrong, S.E.; Singer, H.A. Calcium/calmodulin-dependent protein kinase II-delta isoform regulation of vascular smooth muscle cell proliferation (2007), Am. J. Physiol. Cell Physiol., 292, C2276-C2287.
[Perry 2007] Perry, C.; Le, H.; Grichtchenko, I.I. ANG II and calmodulin/CaMKII regulate surface expression and functional activity of NBCe1 via separate means (2007), Am. J. Physiol. Renal Physiol., 293, F68-F77.
[Robison 2007] Robison, A.J.; Winder, D.G.; Colbran, R.J.; Bartlett, R.K. Oxidation of calmodulin alters activation and regulation of CaMKII (2007), Biochem. Biophys. Res. Commun., 356, 97-101.
[Li 2006] Li, B.; Dedman, J.R.; Kaetzel, M.A. Nuclear Ca2+/calmodulin-dependent protein kinase II in the murine heart (2006), Biochim. Biophys. Acta, 1763, 1275-1281.
[Takeda 2007] Takeda, H.; Kitaoka, Y.; Hayashi, Y.; Kumai, T.; Munemasa, Y.; Fujino, H.; Kobayashi, S.; Ueno, S. Calcium/calmodulin-dependent protein kinase II regulates the phosphorylation of CREB in NMDA-induced retinal neurotoxicity (2007), Brain Res., 1184, 306-3015.
[Maier 2007] Maier, L.S.; Bers, D.M. Role of Ca2+/calmodulin-dependent protein kinase (CaMK) in excitation-contraction coupling in the heart (2007), Cardiovasc. Res., 73, 631-640.
[Mattiazzi 2007] Mattiazzi, A.; Vittone, L.; Mundina-Weilenmann, C. Ca2+/calmodulin-dependent protein kinase: a key component in the contractile recovery from acidosis (2007), Cardiovasc. Res., 73, 648-656.
[Witczak 2007] Witczak, C.A.; Fujii, N.; Hirshman, M.F.; Goodyear, L.J. Ca2+/calmodulin-dependent protein kinase kinase-alpha regulates skeletal muscle glucose uptake independent of AMP-activated protein kinase and Akt activation (2007), Diabetes, 56, 1403-1409.
[Tsui 2006] Tsui, J.; Malenka, R.C. Substrate localization creates specificity in calcium/calmodulin-dependent protein kinase II signaling at synapses (2006), J. Biol. Chem., 281, 13794-13804.
[Wagner 2006] Wagner, S.; Dybkova, N.; Rasenack, E.C.; Jacobshagen, C.; Fabritz, L.; Kirchhof, P.; Maier, S.K.; Zhang, T.; Hasenfuss, G.; Brown, J.H.; Bers, D.M.; Maier, L.S. Ca2+/calmodulin-dependent protein kinase II regulates cardiac Na+ channels (2006), J. Clin. Invest., 116, 3127-3138.
[Calderilla-Barbosa 2006] Calderilla-Barbosa, L.; Ortega, A.; Cisneros, B. Phosphorylation of dystrophin Dp71d by Ca2+/calmodulin-dependent protein kinase II modulates the Dp71d nuclear localization in PC12 cells (2006), J. Neurochem., 98, 713-722.
[Uboha 2007] Uboha, N.V.; Flajolet, M.; Nairn, A.C.; Picciotto, M.R. A calcium- and calmodulin-dependent kinase Ialpha/microtubule affinity regulating kinase 2 signaling cascade mediates calcium-dependent neurite outgrowth (2007), J. Neurosci., 27, 4413-4423.
[Ishiguro 2006] Ishiguro, K.; Green, T.; Rapley, J.; Wachtel, H.; Giallourakis, C.; Landry, A.; Cao, Z.; Lu, N.; Takafumi, A.; Goto, H.; Daly, M.J.; Xavier, R.J. Ca2+/calmodulin-dependent protein kinase II is a modulator of CARMA1-mediated NF-kappaB activation (2006), Mol. Cell. Biol., 26, 5497-5508.
[Ishiguro 2007] Ishiguro, K.; Ando, T.; Goto, H.; Xavier, R. Bcl10 is phosphorylated on Ser138 by Ca2+/calmodulin-dependent protein kinase II (2007), Mol. Immunol., 44, 2095-2100.
[Takemoto-Kimura 2007] Takemoto-Kimura, S.; Ageta-Ishihara, N.; Nonaka, M.; Adachi-Morishima, A.; Mano, T.; Okamura, M.; Fujii, H.; Fuse, T.; Hoshino, M.; Suzuki, S.; Kojima, M.; Mishina, M.; Okuno, H.; Bito, H. Regulation of dendritogenesis via a lipid-raft-associated Ca2+/calmodulin-dependent protein kinase CLICK-III/CaMKIgamma (2007), Neuron, 54, 755-770.
[Kamata 2007a] Kamata, A.; Sakagami, H.; Tokumitsu, H.; Sanda, M.; Owada, Y.; Fukunaga, K.; Kondo, H. Distinct developmental expression of two isoforms of Ca2+/calmodulin-dependent protein kinase kinases and their involvement in hippocampal dendritic formation (2007), Neurosci. Lett., 423, 143-148.
[Kamata 2007b] Kamata, A.; Sakagami, H.; Tokumitsu, H.; Owada, Y.; Fukunaga, K.; Kondo, H. Spatiotemporal expression of four isoforms of Ca2+/calmodulin-dependent protein kinase I in brain and its possible roles in hippocampal dendritic growth (2007), Neurosci. Res., 57, 86-97.
[Slonimsky 2006] Slonimsky, J.D.; Mattaliano, M.D.; Moon, J.I.; Griffith, L.C.; Birren, S.J. Role for calcium/calmodulin-dependent protein kinase II in the p75-mediated regulation of sympathetic cholinergic transmission (2006), Proc. Natl. Acad. Sci. USA, 103, 2915-2919.
[Said 2008] Said, M.; Becerra, R.; Palomeque, J.; Rinaldi, G.; Kaetzel, M.A.; Diaz-Sylvester, P.L.; Copello, J.A.; Dedman, J.R.; Mundina-Weilenmann, C.; Vittone, L.; Mattiazzi, A. Increased intracellular Ca2+ and SR Ca2+ load contribute to arrhythmias after acidosis in rat heart. Role of Ca2+/calmodulin-dependent protein kinase II (2008), Am. J. Physiol. Heart Circ. Physiol., 295, H1669-H1683.
[Chen 2008] Chen, G.D.; Peng, M.L.; Wang, P.Y.; Lee, S.D.; Chang, H.M.; Pan, S.F.; Chen, M.J.; Tung, K.C.; Lai, C.Y.; Lin, T.B. Calcium/calmodulin-dependent kinase II mediates NO-elicited PKG activation to participate in spinal reflex potentiation in anesthetized rats (2008), Am. J. Physiol. Regul. Integr. Comp. Physiol., 294, R487-R493.
[Ishida 2008] Ishida, A.; Sueyoshi, N.; Shigeri, Y.; Kameshita, I. Negative regulation of multifunctional Ca2+/calmodulin-dependent protein kinases: physiological and pharmacological significance of protein phosphatases (2008), Br. J. Pharmacol., 154, 729-740.
[Wang 2008a] Wang, P.; Wang, W.P.; Sun-Zhang, W.P.; Wang, H.X.; Yan-Lou, H.X.; Fan, Y.H. Impaired spatial learning related with decreased expression of calcium/calmodulin-dependent protein kinase IIalpha and cAMP-response element binding protein in the pentylenetetrazol-kindled rats (2008), Brain Res., 1238, 108-117.
[Yousif 2008] Yousif, M.H.; Akhtar, S.; Walther, T.; Benter, I.F. Role of Ca2+/calmodulin-dependent protein kinase II in development of vascular dysfunction in diabetic rats with hypertension (2008), Cell Biochem. Funct., 26, 256-263.
[Grant 2008] Grant, P.A.; Best, S.L.; Sanmugalingam, N.; Alessio, R.; Jama, A.M.; Toeroek, K. A two-state model for Ca2+/CaM-dependent protein kinase II (alphaCaMKII) in response to persistent Ca2+ stimulation in hippocampal neurons (2008), Cell Calcium, 44, 465-478.
[Shimizu 2008] Shimizu, M.; Nakamura, H.; Hirabayashi, T.; Suganami, A.; Tamura, Y.; Murayama, T. Ser515 phosphorylation-independent regulation of cytosolic phospholipase A2alpha (cPLA2alpha) by calmodulin-dependent protein kinase: possible interaction with catalytic domain A of cPLA2alpha (2008), Cell. Signal., 20, 815-824.
[Taschner 2008] Taschner, M.J.; Rafigh, M.; Lampert, F.; Schnaiter, S.; Hartmann, C. Ca2+/calmodulin-dependent kinase II signaling causes skeletal overgrowth and premature chondrocyte maturation (2008), Dev. Biol., 317, 132-146.
[Wang 2008b] Wang, Y.; Tandan, S.; Cheng, J.; Yang, C.; Nguyen, L.; Sugianto, J.; Johnstone, J.L.; Sun, Y.; Hill, J.A. Ca2+/calmodulin-dependent protein kinase II-dependent remodeling of Ca2+ current in pressure overload heart failure (2008), J. Biol. Chem., 283, 25524-25532.
[Perez-Garcia 2008] Perez-Garcia, M.J.; Gou-Fabregas, M.; de Pablo, Y.; Llovera, M.; Comella, J.X.; Soler, R.M. Neuroprotection by neurotrophic factors and membrane depolarization is regulated by calmodulin kinase IV (2008), J. Biol. Chem., 283, 4133-4144.
[Suzuki 2008] Suzuki, T.; Du, F.; Tian, Q.B.; Zhang, J.; Endo, S. Ca2+/calmodulin-dependent protein kinase IIalpha clusters are associated with stable lipid rafts and their formation traps PSD-95 (2008), J. Neurochem., 104, 596-610.
[Wang 2008c] Wang, H.; Wu, L.J.; Zhang, F.; Zhuo, M. Roles of calcium-stimulated adenylyl cyclase and calmodulin-dependent protein kinase IV in the regulation of FMRP by group I metabotropic glutamate receptors (2008), J. Neurosci., 28, 4385-4397.
[Mizutani 2008] Mizutani, A.; Kuroda, Y.; Futatsugi, A.; Furuichi, T.; Mikoshiba, K. Phosphorylation of Homer3 by calcium/calmodulin-dependent kinase II regulates a coupling state of its target molecules in Purkinje cells (2008), J. Neurosci., 28, 5369-5382.
[Lo Iacono 2008] Lo Iacono, L.; Gross, C. Alpha-Ca2+/calmodulin-dependent protein kinase II contributes to the developmental programming of anxiety in serotonin receptor 1A knock-out mice (2008), J. Neurosci., 28, 6250-6257.
[Houston 2008] Houston, C.M.; Hosie, A.M.; Smart, T.G. Distinct regulation of beta2 and beta3 subunit-containing cerebellar synaptic GABAA receptors by calcium/calmodulin-dependent protein kinase II (2008), J. Neurosci., 28, 7574-7584.
[Backs 2008] Backs, J.; Backs, T.; Bezprozvannaya, S.; McKinsey, T.A.; Olson, E.N. Histone deacetylase 5 acquires calcium/calmodulin-dependent kinase II responsiveness by oligomerization with histone deacetylase 4 (2008), Mol. Cell. Biol., 28, 3437-3445.
[Saneyoshi 2008] Saneyoshi, T.; Wayman, G.; Fortin, D.; Davare, M.; Hoshi, N.; Nozaki, N.; Natsume, T.; Soderling, T.R. Activity-dependent synaptogenesis: regulation by a CaM-kinase kinase/CaM-kinase I/betaPIX signaling complex (2008), Neuron, 57, 94-107.
[Sanchez-Blazquez 2008] Sanchez-Blazquez, P.; Rodriguez-Munoz, M.; Montero, C.; de la Torre-Madrid, E.; Garzon, J. Calcium/calmodulin-dependent protein kinase II supports morphine antinociceptive tolerance by phosphorylation of glycosylated phosducin-like protein (2008), Neuropharmacology, 54, 319-330.
[Vibert 2008] Vibert, Y.M.; Ashraf, Q.M.; Mishra, O.P.; Delivoria-Papadopoulos, M. Mechanism of Ca2+-influx and Ca2+/calmodulin-dependent protein kinase IV activity during in utero hypoxia in cerebral cortical neuronal nuclei of the guinea pig fetus at term (2008), Neurosci. Lett., 440, 227-231.
[Skibinska-Kijek 2008] Skibinska-Kijek, A.; Radwanska, A.; Kossut, M. Alpha calcium/calmodulin dependent protein kinase II in learning-dependent plasticity of mouse somatosensory cortex (2008), Neuroscience, 151, 750-757.
[Zhang 2008] Zhang, G.R.; Cheng, X.R.; Zhou, W.X.; Zhang, Y.X. Age-related expression of calcium/calmodulin-dependent protein kinase II A in the hippocampus and cerebral cortex of SAMP8 mice is modulated by anti-Alzheimers disease drugs (2008), Neuroscience, 159, 308-315.
[Jiang 2008] Jiang, X.; Lautermilch, N.J.; Watari, H.; Westenbroek, R.E.; Scheuer, T.; Catterall, W.A. Modulation of CaV2.1 channels by Ca2+/calmodulin-dependent protein kinase II bound to the C-terminal domain (2008), Proc. Natl. Acad. Sci. USA, 105, 341-346.
[Deguchi 2008] Deguchi, A.; Hata, M.; Uhara, T.; Yamauchi, T. Domain structure responsible for the different properties between alpha and beta Ca2+/calmodulin-dependent protein kinase II analyzed by their chimera enzymes (2008), Brain Res., 1238, 1-11.
[Aiba 2010] Aiba, T.; Hesketh, G.G.; Liu, T.; Carlisle, R.; Villa-Abrille, M.C.; ORourke, B.; Akar, F.G.; Tomaselli, G.F. Na+ channel regulation by Ca2+/calmodulin and Ca2+/calmodulin-dependent protein kinase II in guinea-pig ventricular myocytes (2010), Cardiovasc. Res., 85, 454-463.
[Monteiro 2008] Monteiro, P.; Gilot, D.; Langouet, S.; Fardel, O. Activation of the aryl hydrocarbon receptor by the calcium/calmodulin-dependent protein kinase kinase inhibitor 7-oxo-7H-benzimidazo[2,1-a]benz[de]isoquinoline-3-carboxylic acid (STO-609) (2008), Drug Metab. Dispos., 36, 2556-2563.
[Luo 2008] Luo, F.; Yang, C.; Chen, Y.; Shukla, P.; Tang, L.; Wang, L.X.; Wang, Z.J. Reversal of chronic inflammatory pain by acute inhibition of Ca2+/calmodulin-dependent protein kinase II (2008), J. Pharmacol. Exp. Ther., 325, 267-275.
[Chen 2009] Chen, Y.; Luo, F.; Yang, C.; Kirkmire, C.M.; Wang, Z.J. Acute inhibition of Ca2+/calmodulin-dependent protein kinase II reverses experimental neuropathic pain in mice (2009), J. Pharmacol. Exp. Ther., 330, 650-659.
[Matsumoto 2008b] Matsumoto, S.; Murozono, M.; Nagaoka, D.; Matsuoka, S.; Takeda, A.; Narita, H.; Watanabe, S.; Isshiki, A.; Watanabe, Y. Isoflurane inhibits protein kinase Cgamma and calcium/calmodulin dependent protein kinase ii-alpha translocation to synaptic membranes in ischemic mice brains (2008), Neurochem. Res., 33, 2302-2309.
[Perrino 2011] Perrino, B.A. Regulation of gastrointestinal motility by Ca2+/calmodulin-stimulated protein kinase II (2011), Arch. Biochem. Biophys., 510, 174-181.
[Hoffman 2013] Hoffman, L.; Farley, M.M.; Waxham, M.N. Calcium-calmodulin-dependent protein kinase II isoforms differentially impact the dynamics and structure of the actin cytoskeleton (2013), Biochemistry, 52, 1198-1207.
[Salzano 2012] Salzano, M.; Rusciano, M.R.; Russo, E.; Bifulco, M.; Postiglione, L.; Vitale, M. Calcium/calmodulin-dependent protein kinase II (CaMKII) phosphorylates Raf-1 at serine 338 and mediates Ras-stimulated Raf-1 activation (2012), Cell Cycle, 11, 2100-2106.
[Hoffman 2011] Hoffman, L.; Stein, R.A.; Colbran, R.J.; Mchaourab, H.S. Conformational changes underlying calcium/calmodulin-dependent protein kinase II activation (2011), EMBO J., 30, 1251-1262.
[Coultrap 2010] Coultrap, S.J.; Buard, I.; Kulbe, J.R.; DellAcqua, M.L.; Bayer, K.U. CaMKII autonomy is substrate-dependent and further stimulated by Ca2+/calmodulin (2010), J. Biol. Chem., 285, 17930-17937.
[Ashpole 2012] Ashpole, N.M.; Herren, A.W.; Ginsburg, K.S.; Brogan, J.D.; Johnson, D.E.; Cummins, T.R.; Bers, D.M.; Hudmon, A. Ca2+/calmodulin-dependent protein kinase II (CaMKII) regulates cardiac sodium channel NaV1.5 gating by multiple phosphorylation sites (2012), J. Biol. Chem., 287, 19856-19869.
[Sierra 2013] Sierra, A.; Zhu, Z.; Sapay, N.; Sharotri, V.; Kline, C.F.; Luczak, E.D.; Subbotina, E.; Sivaprasadarao, A.; Snyder, P.M.; Mohler, P.J.; Anderson, M.E.; Vivaudou, M.; Zingman, L.V.; Hodgson-Zingman, D.M. Regulation of cardiac ATP-sensitive potassium channel surface expression by calcium/calmodulin-dependent protein kinase II (2013), J. Biol. Chem., 288, 1568-1581.
[Pandey 2011] Pandey, D.; Gratton, J.P.; Rafikov, R.; Black, S.M.; Fulton, D.J. Calcium/calmodulin-dependent kinase II mediates the phosphorylation and activation of NADPH oxidase 5 (2011), Mol. Pharmacol., 80, 407-415.
[Kumar 2014] Kumar, R.; Tamuli, R. Calcium/calmodulin-dependent kinases are involved in growth, thermotolerance, oxidative stress survival, and fertility in Neurospora crassa (2014), Arch. Microbiol., 196, 295-305.
[Naz 2016b] Naz, H.; Jameel, E.; Hoda, N.; Shandilya, A.; Khan, P.; Islam, A.; Ahmad, F.; Jayaram, B.; Hassan, M.I. Structure guided design of potential inhibitors of human calcium-calmodulin dependent protein kinase IV containing pyrimidine scaffold (2016), Bioorg. Med. Chem. Lett., 26, 782-788.
[Nafzger 2016] Nafzger, S.; Rougier, J.S. Calcium/calmodulin-dependent serine protein kinase CASK modulates the L-type calcium current (2016), Cell Calcium, 61, 10-21.
[Fischer 2013] Fischer, T.H.; Herting, J.; Tirilomis, T.; Renner, A.; Neef, S.; Toischer, K.; Ellenberger, D.; Foerster, A.; Schmitto, J.D.; Gummert, J.; Schoendube, F.A.; Hasenfuss, G.; Maier, L.S.; Sossalla, S. Ca2+/calmodulin-dependent protein kinase II and protein kinase A differentially regulate sarcoplasmic reticulum Ca2+ leak in human cardiac pathology (2013), Circulation, 128, 970-981.
[Magupalli 2013] Magupalli, V.; Mochida, S.; Yan, J.; Jiang, X.; Westenbroek, R.; Nairn, A.; Scheuer, T.; Catterall, W. Ca2+-independent activation of Ca2+/Calmodulin-dependent protein kinase II bound to the C-terminal domain of CaV2.1 calcium channels (2013), J. Biol. Chem., 288, 4637-4648.
[Coultrap 2014] Coultrap, S.J.; Bayer, K.U. Nitric oxide induces Ca2+-independent activity of the Ca2+/calmodulin-dependent protein kinase II (CaMKII) (2014), J. Biol. Chem., 289, 19458-19465.
[Fujiwara 2016] Fujiwara, Y.; Kawaguchi, Y.; Fujimoto, T.; Kanayama, N.; Magari, M.; Tokumitsu, H. Differential AMP-activated protein kinase (AMPK) recognition mechanism of Ca2+/calmodulin-dependent protein kinase kinase isoforms (2016), J. Biol. Chem., 291, 13802-13808.
[Bele 2016] Bele, T.; Fabbretti, E. The scaffold protein calcium/calmodulin-dependent serine protein kinase controls ATP release in sensory ganglia upon P2X3 receptor activation and is part of an ATP keeper complex (2016), J. Neurochem., 138, 587-597.
[Kool 2016] Kool, M.; Van De Bree, J.; Bodde, H.; Elgersma, Y.; Van Woerden, G. The molecular, temporal and region-specific requirements of the beta isoform of calcium/calmodulin-dependent protein kinase type 2 (CAMK2B) in mouse locomotion (2016), Sci. Rep., 6, 26989.
[Yamashita 2018] Yamashita, M.; Sueyoshi, N.; Yamada, H.; Katayama, S.; Senga, Y.; Takenaka, Y.; Ishida, A.; Kameshita, I.; Shigeri, Y. Characterization of CoPK02, a Ca2+/calmodulin-dependent protein kinase in mushroom Coprinopsis cinerea (2018), Biosci. Biotechnol. Biochem., 82, 1335-1343 .
[Rong 2019] Rong, J.; Pool, B.; Zhu, M.; Munro, J.; Cornish, J.; McCarthy, G.M.; Dalbeth, N.; Poulsen, R. Basic calcium phosphate crystals induce osteoarthritis-associated changes in phenotype markers in primary human chondrocytes by a calcium/calmodulin kinase 2-dependent mechanism (2019), Calcif. Tissue Int., 104, 331-343 .
[Yavuz 2020] Yavuz, M.; Ayd?n, B.; Carcak, N.; Akman, O.e.; Raci Yananli, H.; Onat, F. Atipamezole, a specific alpha2A antagonist, suppresses spike-and-wave discharges and alters Ca2+ /calmodulin-dependent protein kinase II in the thalamus of genetic absence epilepsy rats (2020), Epilepsia, 61, 2825-2835 .
[Wang 2018] Wang, W.; Zhang, H.; Wei, X.; Yang, L.; Yang, B.; Zhang, L.; Li, J.; Jiang, Y. Functional characterization of calcium-dependent protein kinase (CPK) 2 gene from oilseed rape (Brassica napus L.) in regulating reactive oxygen species signaling and cell death control (2018), Gene, 651, 49-56 .
[Wang 2019] Wang, W.X.; Lai, F.X.; Wan, P.J.; Fu, Q.; Zhu, T.H. Molecular characterization of Ca2+/calmodulin-dependent protein kinase II isoforms in three rice planthoppers - Nilaparvata lugens, Laodelphax striatellus, and Sogatella furcifera (2019), Int. J. Mol. Sci., 20, 3014 .